IL2 signaling
Homo sapiens pathway, WikiPathways WP49
Classified as: Interleukin mediated signaling pathway; interleukin-2 signaling pathway

IL-2 is a multifunctional cytokine with pleiotropic effects on several cells of the immune system. IL-2 was originally discovered as a T cell growth factor, but it was also found to have actions related to B cell proliferation, and cytolytic activity of natural killer cells. IL-2 also activates lymphokine activated killer cells. In contrast to its proliferative effects, IL-2 also has potent activity in a process known as activation-induced cell death. More recently, IL-2 was shown to promote tolerance through its effects on regulatory T cell development. IL-2 clinically has anti-cancer effects as well as utility in supporting T cell numbers in HIV/AIDS. There are three classes of IL-2 receptors, binding IL-2 with low, intermediate, or high-affinity. The low affinity receptor (IL-2Rα alone) is not functional; signaling by IL-2 involves either the high affinity hetero-trimeric receptor containing IL-2Rα, IL-2Rβ and the common cytokine receptor gamma chain (originally named IL-2Rγ and now generally denoted as γc) or the intermediate affinity heterodimeric receptor composed of IL-2Rβ and γc. IL-2 stimulation induces the activation of the Janus family tyrosine kinases JAK1 and JAK3, which associate with IL-2Rβ and γc, respectively. These kinases in turn phosphorylate IL-2Rβ and induce tyrosine phosphorylation of STATs (signal transducers and activators of transcription) and various other downstream targets. The downstream signaling pathways activated by IL-2 also involves mitogen-activated protein kinase and phosphoinositide 3-kinase signaling modules, leading to both mitogenic and anti-apoptotic signals.
Please access this pathway at NetSlim database. NetPath is a collaborative project between PandeyLab at Johns Hopkins University (http://pandeylab.igm.jhmi.edu) and the Institute of Bioinformatics (http://www.ibioinformatics.org). If you use this pathway, please cite the NetPath website until the pathway is published.

Steps of the pathway (the order is not curated; it follows the arrows of the diagram):
1. IL2RG {P} leads to JAK3 {P}
2. JAK3 {P} leads to PTK2B {P} (IL-2 stimulation leads to a direct physical association of Pyk2 with JAK3 in COS7 cells.)
3. JAK3 {P} leads to JAK3 {P}
4. JAK3 {P} leads to JAK1 {P} + STAT5B {P} (Simulation of IL-2 receptor complex induces the phosphorylation and activation of JAK3 which phosphorylate JAK1 in U4A cells.)
5. JAK3 {P} leads to STAT5A {P}
6. JAK3 {P} leads to STAT3 {P} (Stimulation of IL-2 receptor complex induces the phosphorylation of STAT3 by JAK3 in 3T3 cells expressing IL-2 receptor subunits.)
7. JAK1 {P} leads to IL2RB {P} (Stimulation of IL-2 receptor complex induces the phosphorylation and activation of JAK1 which subsequently auguments the phosphorylation of IL-2RB at Tyr 364, Tyr 418 as well as Tyr 536 in COS-1 cells overexpressing JAK1.)
8. JAK1 {P} leads to SHC1 {P} (Stimulation of IL-2 receptor complex by IL-2 stimulation leads to association of Shc1 with IL-2 receptor beta chain via its PTB domain and subsequent tyrosine phosphorylation of Shc1 by JAK1 in 32D cells.)
9. JAK1 {P} leads to LCK
10. JAK1 {P} leads to PIK3R1 {P}
11. SHC1 {P} leads to GRB2 (IL-6 stimulates rapid phosphorylation of SHC1 at Tyr 427 and its interaction with SH2 domain of GRB2 in DeFew-IL-6R/gp130 cells.)
12. SHC1 {P} leads to CBL
13. GRB2 leads to GAB2 {P}
14. GRB2 leads to CBL (IL-2 stimulates the interaction of CBL with SH3 domain of GRB2 in Kit 225 cells.)
15. GRB2 leads to SOS1 (Stimulation of the IL-2 receptor complex induces the tyrosine phosphorylation of SHC1 and its association with GRB2-SOS1 complex in CTLL2 cells.)
16. GRB2 leads to PTPN11 {P} + CRKL
17. GAB2 {P} leads to PIK3R1 {P} (IL-2 stimulates the phosphorylation dependent interaction between GAB2, GRB2, SHP2 and p85 subunit of PI3k in NK3.3 and Kit225 cells.)
18. GAB2 {P} leads to PTPN11 {P}
19. GAB2 {P} leads to CRKL
20. PIK3R1 {P} leads to PTPN11 {P}
21. PIK3R1 {P} leads to AKT1 {P} (dashed line)
22. PTPN11 {P} leads to STAT5B {P} + STAT5A {P}
23. STAT5B {P} leads to STAT5A (Stimulation of IL-2 receptor complex with IL-2 induces heteromerization of STAT5A and STAT5B and thus leading to their translocation to the nucleus in COS-7 cells and peripherial blood lymphocytes.)
24. STAT5B {P} leads to NMI
25. STAT5A leads to STAT5A {P} [nucleus] (dashed line)
26. AKT1 {P} leads to FOXO3A (Stimulation of IL-2 receptor complex with IL-2 induces AKT dependent phosphorylation of FOXO3 leading to its rapid inactivation and thereby preventing FOXO3 nuclear translocation in CD4+ T cells.)
27. AKT1 {P} leads to MTOR (MAPT) (dashed line)
28. MTOR (MAPT) leads to RPS6KB1 (dashed line)
29. CBL leads to PIK3R1 {P} (IL-2 stimulates the interaction of phosphorylated CBL with SH2 domain of p85 subunit of PI3K in Kit 225 cells.)
30. CBL leads to CRKL
31. SOS1 leads to HRAS (SOS recruitment to the cytoplasmic side of the plasma membrane induces the GDP to GTP exchange and activation of RAS.)
32. HRAS leads to RAF1 {P} (Activated RAS binds to RAF1 and leads to the activation of RAF1.)
33. RAF1 {P} leads to MAP2K1 {P} (dashed line; Activation of RAF induces the phosphorylation and activation of MEKs)
34. LCK leads to IL2RB {P}
35. LCK leads to PIK3R1 {P} (Stimulation of Il-2 receptor complex leads to the interaction of LCK with P85 subunit of PI3K in HT2 cells. Subsequently, LCK also phosphorylates p85 subunit of PI3K.)
36. STAT3 {P} leads to STAT3 (Stimulation of IL-2 receptor complex with IL-2 induces homodimerization of STAT3 in T-lymphocytes and natural killer cells.)
37. STAT3 leads to STAT3 {P} [nucleus] (dashed line)
38. SOCS3 inhibits JAK1 {P}
39. FYN {P} leads to PIK3R1 {P}
40. vesicle -- Ligand
41. STAT1 {P} leads to STAT1 (Stimulation of IL-2 receptor complex with IL-2 induces homomerization of STAT1 in T-lymphocytes and natural killer cells.)
42. STAT1 leads to STAT3 + STAT1 {P} [nucleus] (Stimulation of IL-2 receptor complex with IL-2 induces the formation of STAT1 and STAT3 heterodimer in T-lymphocytes and natural killer cells.)
43. STAT1 leads to STAT1 {P} [nucleus] (dashed line)
44. RPS6KB2 leads to RPS6 (Stimulation of IL-2 receptor complex with IL-2 induces phosphorylation of 40S ribosomal subunit S6 by p70S6 kinase in Kit 225 cells.)
45. RPS6 leads to AKT dependent (dashed line)
46. MAP2K2 {P} leads to MAPK1 {P} (dashed line)
47. STAT5B [nucleus] -> CCND2 RNA [nucleus] (transcription/translation)
48. STAT5B [nucleus] -> IL2RA [nucleus] (transcription/translation)
49. MAPK3 {P} leads to Ras-MAPK cascade (dashed line)

Also drawn, without a connecting line: FOS RNA; JUN RNA; BCL2 RNA; MYC RNA

Gene products (42): STAT5B, STAT3, STAT1, MAPK1, AKT1, CBL, GAB2, MAP2K2, SHC1, FYN, IL2, CRKL, LCK, IL2RG, IL2RA, RPS6, CCND2, MYC, FOS, JUN, BCL2, MAPT, SOS1, RAF1, MAP2K1, IL2RB, CISH, FOXO3, GRB2, JAK3, MAPK3, PTK2B, PTPN11, RPS6KB1, RPS6KB2, JAK1, STAT5A, SYK, NMI, SOCS3, PIK3R1, HRAS

Diagram labels: Legend; mRNA; Protein; Enzyme complex; Protein-protein interaction; Leads to through unknown mechanism; Protein - protein dissociation; Positive regulation of gene expression; Negative regulation of gene expression; Auto catalysis; Acetylation; Deacetylation; Phosphorylation; Dephosphorylation; Inhibition; Transport; Induced catalysis; Translocation; Cytoplasm; Nucleus; mediated gene expression; gene expression
References:
- Kandasamy K et al. (2010) NetPath: a public resource of curated signal transduction pathways. Genome Biol. PMID 20067622